Organism: Homo sapiens
Source: HGNC, mainclass

Members (85):
1. ACAN, ASGR1, ASGR2, ATRN, ATRNL1, BCAN, CD207, CD209, CD248, CD302, CD69, CD72, CD93, CHODL, CLEC10A, CLEC11A, CLEC12A, CLEC12B, CLEC14A, CLEC16A, CLEC17A, CLEC18A, CLEC18B, CLEC18C, CLEC19A, CLEC1A, CLEC1B, CLEC20A, CLEC2A, CLEC2B, CLEC2D, CLEC2L, CLEC3A, CLEC3B, CLEC4A, CLEC4C, CLEC4D, CLEC4E, CLEC4F, CLEC4G, CLEC5A, CLEC6A, CLEC7A, CLEC9A, COLEC10, COLEC11, COLEC12, DGCR2, FCER2, FREM1
2. KLRB1, KLRC1, KLRC2, KLRC3, KLRD1, KLRF1, KLRF2, KLRG1, KLRG2, KLRK1, LAYN, LY75, MRC1, MRC2, NCAN, OLR1, PKD1, PKD1L2, PKD1L3, PLA2R1, PRG2, PRG3, REG1A, REG1B, REG3A, REG3G, REG4, SELE, SELL, SELP, SFTPA1, SFTPA2, SFTPD, THBD, VCAN

Category: C-type lectin domain containing